Pathway figure: LAs affect both cancer cell proliferation and metastatic processes by multiple VGSC‐independent mechanisms
Paper: Intersection Between Local Anesthetics and Cancer Biology: What Now? Where Are We Going?. Eduardo Nunez‐Rodriguez, et al. Adv Biol (Weinh). 2025 Aug 07;9(10). PMC12517321, F1
Possible Homo sapiens genes, matched automatically to the figure's text: EGFR, MTOR, BCL2, BAX, CTNNB1

Caption: LAs affect both cancer cell proliferation and metastatic processes by multiple VGSC‐independent mechanisms. LAs’ antiproliferative role in cancer cells has been attributed to their impact on cell membrane receptors and multiple intracellular pathways, as well as their modulation of gene expression
